Text mining of the figure suggests these Homo sapiens genes: FASN, SCD, VLDLR, FADS2, PLIN1, PLIN2, IRS2, SMPD2, YWHAZ, YWHAH, PNPLA3, FADS1, NDUFA13, APP

Caption: Canonical pathway explaining the NASH progression from steatosis to hepatocellular carcinoma. Inside the box the genes identified by text-mining are represented. The toothed wheels represent the connections between the genes working together to accumulate toxic lipids that will lead to insulin-resistance and then inflammation and hepatocellular carcinoma (HCC). Thus, the steatosis due to an imbalance of lipid metabolism and accumulation of toxic lipids will progress to NASH due to the inflammatory processes and insulin resistance leading to expression of genes involved in tumor progression such as YWHAZ and YWHAH. Outside the box, other genes with specific polymorphisms (e.g., FADS1: fatty acid desaturase 1) or other factors such as cytokines/chemokines (e.g., increase of leptin and/or decrease of adiponectin) will accelerate and/or exacerbate the progression of the disease leading faster to cirrhosis and then HCC. This representation is not frozen but dynamic and can change depending on the future new data.
Paper: Lipid Related Genes Altered in NASH Connect Inflammation in Liver Pathogenesis Progression to HCC: A Canonical Pathway. Christophe Desterke, et al. Int J Mol Sci. 2019 Nov;20(22):5594. PMC6888337, F11
Pathway figure: Canonical pathway explaining the NASH progression from steatosis to hepatocellular carcinoma
